Organism: Mycoplasmopsis synoviae (strain 53) (Mycoplasma synoviae)

Sub-pathway: S-adenosyl-L-methionine from L-methionine
Step 1 of 1: S-adenosylmethionine synthase, gene metK (MS53_0610), UniProt Q4A5F4, EC 2.5.1.6
  L-methionine + ATP + H2O = S-adenosyl-L-methionine + phosphate + diphosphate [RHEA:21080]
  Cofactors: Mg(2+), K(+)
  Location: Cytoplasm
  Evidence for the pathway: by sequence model

Pathway: S-adenosyl-L-methionine biosynthesis (amino-acid biosynthesis) in Mycoplasmopsis synoviae (strain 53) (Mycoplasma synoviae).
